Compound: 7alpha-Hydroxycholest-4-en-3-one
KEGG compound C05455

[Properties]
* Formula: C27H44O2
* Exact mass: 400.3341
* Mol weight: 400.64

[Reactions]
* 7alpha-Hydroxycholesterol + NAD+ <=> 7alpha-Hydroxycholest-4-en-3-one + NADH + H+ (R04263, EC 1.1.1.181)
* 7alpha-Hydroxycholesterol + NADP+ <=> 7alpha-Hydroxycholest-4-en-3-one + NADPH + H+ (R04264, EC 1.1.1.181)
* 7alpha-Hydroxy-5beta-cholestan-3-one + NADP+ <=> 7alpha-Hydroxycholest-4-en-3-one + NADPH + H+ (R04817, EC 1.3.1.3)
* 7alpha-Hydroxycholest-4-en-3-one + [Reduced NADPH---hemoprotein reductase] + Oxygen <=> 4-Cholesten-7alpha,12alpha-diol-3-one + [Oxidized NADPH---hemoprotein reductase] + H2O (R04826, EC 1.14.14.139)

[Pathways]
* Primary bile acid biosynthesis (map00120)
* Metabolic pathways (map01100)

[Modules]
* Bile acid biosynthesis, cholesterol => cholate/chenodeoxycholate (M00104)

[Classification]
* Lipids > ST  Sterol lipids > ST01 Sterols > ST0101 Cholesterol and derivatives
* Lipids > ST  Sterol lipids > ST04 Bile acids and derivatives > ST0403 C27 bile acids, alcohols, and derivatives

[Cross-references]
* CAS: 3862-25-7
* PubChem: 7817
* ChEBI: 17899
* LIPIDMAPS: LMST04030123
* NIKKAJI: J602.383E
